(17Z,20Z,23Z,26Z)-dotriacontatetraenoyl-CoA (cpd40417) in ModelSEED biochemistry

formula C53H86N7O17P3S, charge -4; SMILES CCCCC/C=C\C/C=C\C/C=C\C/C=C\CCCCCCCCCCCCCCCC(=O)SCCNC(=O)CCNC(=O)[C@H](O)C(C)(C)COP(=O)([O-])OP(=O)([O-])OC[C@H]1O[C@@H](n2cnc3c(N)ncnc32)[C@H](O)[C@@H]1OP(=O)([O-])[O-]; InChIKey AZSLDHILIKNKKU-CCCQGKLYSA-J

Synonyms: (17Z,20Z,23Z,26Z)-dotriacontatetraenoyl-coenzyme A(4-); 3'-phosphonatoadenosine 5'-{3-[(3R)-4-({3-[(2-{[(17Z,20Z,23Z,26Z)-dotriaconta-17,20,23,26-tetraenoyl]sulfanyl}ethyl)amino]-3-hydroxy-3-oxopropyl}amino)-2,2-dimethyl-4-oxobutyl] diphosphate}; C32:4(omega-6)-CoA(4-); all-cis-(omega-6)-dotriacontatetraenoyl-CoA(4-)

ChEBI 74289

Formed in:
- NADPH + H+ + (2E,17Z,20Z,23Z,26Z)-dotriacontapentaenoyl-CoA => NADP + (17Z,20Z,23Z,26Z)-dotriacontatetraenoyl-CoA (rxn50976)
Consumed in:
- H+ + Malonyl-CoA + (17Z,20Z,23Z,26Z)-dotriacontatetraenoyl-CoA <=> CoA + CO2 + 3-oxo-(19Z,22Z,25Z,28Z)-tetratriacontatetraenoyl-CoA (rxn50571)